# 3-hydroxy-2-methylpyridine-5-carboxylate monooxygenase
EC 1.14.13.242
Class: Oxidoreductases > Acting on paired donors, with incorporation or reduction of molecular oxygen > With NADH or NADPH as one donor, and incorporation of one atom of oxygen into the other donor
Systematic name: 3-hydroxy-2-methylpyridine-5-carboxylate,NAD(P)H:oxygen oxidoreductase (ring-opening)
Also called: MHPCO; 3-hydroxy-2-methylpyridine-5-carboxylate,NAD(P)H:oxygen oxidoreductase (decyclizing); methylhydroxypyridinecarboxylate oxidase (misleading); 2-methyl-3-hydroxypyridine 5-carboxylic acid dioxygenase (incorrect); methylhydroxypyridine carboxylate dioxygenase (incorrect); 3-hydroxy-3-methylpyridinecarboxylate dioxygenase [incorrect]; 3-hydroxy-2-methylpyridinecarboxylate dioxygenase (incorrect)

Reaction
  3-hydroxy-2-methylpyridine-5-carboxylate + NAD(P)H + H+ + O2 = 2-(acetamidomethylidene)succinate + NAD(P)+

Reactions in KEGG
  3-Hydroxy-2-methylpyridine-5-carboxylate + Oxygen + NADH + H+ <=> 2-(Acetamidomethylene)succinate + NAD+ (R03385)
  3-Hydroxy-2-methylpyridine-5-carboxylate + Oxygen + NADPH + H+ <=> 2-(Acetamidomethylene)succinate + NADP+ (R03386)

Substrates
  3-hydroxy-2-methylpyridine-5-carboxylate; NADH; NADPH; H+; O2

Products
  2-(acetamidomethylidene)succinate; NAD+; NADP+

Pathways
  Vitamin B6 metabolism (map00750)
  Microbial metabolism in diverse environments (map01120)

Comment
  Contains FAD. The enzyme, characterized from the bacteria Pseudomonas sp. MA-1 and Mesorhizobium loti, participates in the degradation of pyridoxine (vitamin B6). Although the enzyme was initially thought to be a dioxygenase, oxygen-tracer experiments have shown that it is a monooxygenase, incorporating only one oxygen atom from molecular oxygen. The second oxygen atom that is incorporated into the product originates from a water molecule, which is regenerated during the reaction and thus does not show up in the reaction equation.

Orthologs
  2-methyl-3-hydroxypyridine 5-carboxylic acid dioxygenase (mhpco, K18071)

History
  EC 1.14.13.242 created 2018 (EC 1.14.12.4 created 1972, incorporated 2018)

References
  Sparrow LG et al. The bacterial oxidation of vitamin B6. VII. Purification, properties, and mechanism of action of an oxygenase which cleaves the 3-hydroxypyridine ring. J Biol Chem 244:2590-600 (1969) PMID:4306031
  Chaiyen P et al. Gene cloning, sequence analysis, and expression of 2-methyl-3-hydroxypyridine-5-carboxylic acid oxygenase. Proc Natl Acad Sci U S A 94:7233-8 (1997) PMID:9207074
  Oonanant W et al. Crystallization and preliminary X-ray crystallographic analysis of 2-methyl-3-hydroxypyridine-5-carboxylic acid (MHPC) oxygenase from Pseudomonas sp. MA-1. Acta Crystallogr Sect F Struct Biol Cryst Commun 61:312-4 (2005) PMID:16511028
  Yuan B et al. Molecular cloning, identification and characterization of 2-methyl-3-hydroxypyridine-5-carboxylic-acid-dioxygenase-coding gene from the nitrogen-fixing symbiotic bacterium Mesorhizobium loti. J Biosci Bioeng 102:504-10 (2006) PMID:17270714
  McCulloch KM et al. Structure of the PLP degradative enzyme 2-methyl-3-hydroxypyridine-5-carboxylic acid oxygenase from Mesorhizobium loti MAFF303099 and its mechanistic implications. Biochemistry 48:4139-49 (2009) PMID:19317437
  Tian B et al. Hydroxylation and ring-opening mechanism of an unusual flavoprotein monooxygenase, 2-methyl-3-hydroxypyridine-5-carboxylic acid oxygenase: a theoretical study. Chemistry 16:2557-66 (2010) PMID:20066695
  Tian B et al. Catalytic roles of active-site residues in 2-methyl-3-hydroxypyridine-5-carboxylic acid oxygenase: an ONIOM/DFT study. J Phys Chem B 115:1918-26 (2011) PMID:21291225
